# sulfopyruvate decarboxylase subunit beta
KEGG ortholog K13039
Symbol: comE
EC: 4.1.1.79

## Reactions catalysed
  3-Sulfopyruvate <=> Sulfoacetaldehyde + CO2 (R05774)

## Pathways
  Methane metabolism (map00680)
  Metabolic pathways (map01100)
  Microbial metabolism in diverse environments (map01120)
  Biosynthesis of cofactors (map01240)

## Modules
  Coenzyme M biosynthesis (M00358)

## Functional classification
  Enzymes > 4. Lyases > 4.1  Carbon-carbon lyases > 4.1.1  Carboxy-lyases > 4.1.1.79  sulfopyruvate decarboxylase

## Cross-references
  COG: COG0028
  GO: 0050545

## References
  Graupner M et al. Identification of the gene encoding sulfopyruvate decarboxylase, an enzyme involved in biosynthesis of coenzyme M. J Bacteriol 182:4862-7 (2000) doi:10.1128/JB.182.17.4862-4867.2000
  Denger K et al. Bifurcated degradative pathway of 3-sulfolactate in Roseovarius nubinhibens ISM via sulfoacetaldehyde acetyltransferase and (S)-cysteate sulfolyase. J Bacteriol 191:5648-56 (2009) doi:10.1128/JB.00569-09
